Ras-related protein Rab-39B
KEGG ortholog K07925
Symbol: RAB39B

## Pathways
  Autophagy - animal (map04140)
  Amyotrophic lateral sclerosis (map05014)
  Pathways of neurodegeneration - multiple diseases (map05022)

## Diseases
  X-linked intellectual developmental disorder (H00480)

## Functional classification
  KEGG Orthology (KO) > Brite Hierarchies > Protein families: genetic information processing > Membrane trafficking
  KEGG Orthology (KO) > Brite Hierarchies > Protein families: signaling and cellular processes > GTP-binding proteins
  Membrane trafficking > Autophagy > Other autophagy associated proteins > Rab GTPases
  GTP-binding proteins > Small (monomeric) G-proteins > Rab Family > Rab39/42 [OT]

## Genes in model organisms
  Homo sapiens (human): RAB39B
  Mus musculus (house mouse): Rab39b
  Drosophila melanogaster (fruit fly): Rab39
  Caenorhabditis elegans (nematode): rab-39
  Danio rerio (zebrafish): rab39ba, rab39bb

## References
  Giannandrea M et al. Mutations in the small GTPase gene RAB39B are responsible for X-linked mental retardation associated with autism, epilepsy, and macrocephaly. Am J Hum Genet 86:185-95 (2010) doi:10.1016/j.ajhg.2010.01.011
